Organism: Homo sapiens
Assembly: Heteropentamer

Components:
1. GABRB1 (Gamma-aminobutyric acid receptor subunit beta-1, UniProt P18505), 2 copies
2. GABRG2 (Gamma-aminobutyric acid receptor subunit gamma-2, UniProt P18507), 1 copy
3. GABRA6 (Gamma-aminobutyric acid receptor subunit alpha-6, UniProt Q16445), 2 copies

Ligands: Gamma-aminobutyric acid (CHEBI:16865).; Benzodiazepines (CHEBI:22720); ineffective without the presence of GABA.
Disease: Implicated in a variety of neurological and neuropsychiatric disorders resulting from the dysregulation of GABAergic synapses, including epilepsy, eating disorders, autism and bipolar disorders.
Rhea reactions: RHEA:29823
Evidence: biological system reconstruction evidence based on paralogy evidence used in manual assertion (ECO:0005546)
References: PMID 35355020, PMID 9014148, PMID 18790874

Complex: GABA-A receptor alpha6-beta1-gamma2 complex
Complex Portal accession: CPX-8727
Also called: Gamma-aminobutyric acid (GABA-A) receptor; GABA-A alpha6/beta1/gamma2 receptor; GABRA6/GABRB1/GABRG2 receptor; GABA-A (a6-b1-g2) receptor

Ligand-gated chloride channel which acts as the main driver of fast inhibitory neurotransmission in the nervous system. GABA (CHEBI:16865), the major inhibitory neurotransmitter in the vertebrate brain, mediates neuronal inhibition by binding to the GABA/benzodiazepine receptor and opening a chloride ion-selective pore. GABA-A receptor assemble in specific combinations of receptor subunits from a pool of nineteen in a cell-type specific manner, giving rise to receptors with distinct distributions and functions in both physiological and disease states. Their many allosteric sites, which bind compounds with anticonvulsant, anti-anxiety, analgesic, sedative and anaesthetic properties make GABA-A receptors attractive drug targets.

Properties: Most GABAA receptors contain one type of alpha and beta subunit, and a single gamma polypeptide in a ratio of 2:2:1; GABA-A receptor, alpha-6/beta-1/gamma-2 (a6b1g2) assembly is thought to contain 2 x a6, 2 x b1 and 1 x g2 subunits, arranged around a central chloride ion channel in a symmetrical fashion. Neurotransmitter binding site is typically at the extracellular interface between two neighboring subunits, where the principal face (+) is made up of three loops (A, B, and C), and the complementary face (-) of three beta-strands and one loop (D, E, F, or G). Binding sites for GABA and benzodiazepine are thought to be at the b1+/a6- and a6+/g2- at the principal and complementary interfaces, respectively. Receptor components comprise an extracellular domain (ECD) rich in beta-sheets, a transmembrane domain (TMD) consisting of four alpha helices, and two intracellular, unstructured loops; a short M1-2 and a longer M3-4 loop, connecting the alpha-helices. The ECDs harbor the sites for the natural agonist GABA and drugs, such as benzodiazepines, while the TMD hosts the binding site for allosteric modulators such as endogenous neurosteroids.

Gene Ontology: GABA-gated chloride ion channel activity (GO:0022851); GABA receptor complex (GO:1902711); chloride channel complex (GO:0034707); extrasynaptic signaling via GABA (GO:0160001)